Caspase-8 has a crucial role in the regulation of DRs
The flick of a switch: which death program to choose?. P Vandenabeele, et al. Cell Death Differ. 2012 Jul;19(7):1093-1095. PMC3374088, F1

Caspase-8 has a crucial role in the regulation of DRs. Downstream of DRs like TNF, caspase-8 is part of the death-inducing signaling complex, recruited by its interaction with FADD, (a). Here, it inhibits the activation of RIPK3 by RIPK1, thus also regulating necroptosis. At the same time caspase-8 is bound and regulated in its pro-apoptotic function by its interaction with FLIP. Consequently, both apoptosis and necrosis can result from activation of the DR in a regulated manner. (a) In a normal receptor, the regulated interaction of these elements allows a controlled cell death. Wild-type mice therefore show normal development with a regulated death pathway. (b) Knockout mice for caspase-8, caspase-8−/−, FADD, fadd−/− or double knockouts for both show an embryonically lethal phenotype due to uncontrolled necrosis by active (phosphorylated) RIPK3. (c) Triple knockouts for fadd−/−, flip−/− and ripk3−/− have a normal cell-death pathway and develop to normal birth because of absence of necrosis (driven by RIPK3) and apoptosis (driven by FADD and thus inability to recruit caspase-8). (d) Double-knockout mice for ripk3−/−; flip−/− die during embryonic development due to uncontrolled apoptosis driven by active (stars) caspase-8. Modified from Dillon et al.

Candidate Homo sapiens genes, from OCR of the figure and alias matching: TNF, TRADD, RIPK1, RIPK3, FADD
